Organism: Mus musculus

Receptors in cell-cell communication lists:
1. [this ligand] (Gap junction beta-1 protein): listed by Baccin 2020, NeuronChatDB; Gap-junction-protein; membrane ligand; curators' verdict: correct; PMID 12126230

Ligand: Gjb1
Protein name: Gap junction beta-1 protein